Relations of Homo sapiens DDX41 in Comparative Toxicogenomics Database, through Pathway Commons

DDX41 is affected by Aflatoxin B2 alpha [PMID 30157460]; FR900359 [PMID 37730182]; Rosiglitazone [PMID 17639046]; Selenium [PMID 19244175]; Vitamin E [PMID 19244175]; acrolein [PMID 32699268]; aflatoxin B1 [PMID 30157460]; alpha-pinene [PMID 32699268]; atrazine [PMID 22378314, 25929836]; benzo[a]pyrene [PMID 30157460]; benzo[e]pyrene [PMID 30157460]; bisphenol A [PMID 31601247]; caffeine [PMID 35688186]; cocaine [PMID 18000554]; disodium selenite [PMID 18175754]; doxorubicin [PMID 29803840]; ethanol [PMID 29432896]; fulvestrant [PMID 31601247]; methapyrilene [PMID 30157460]; ozone [PMID 32699268]; ribonucleotide; sunitinib [PMID 31533062]; volatile organic compound [PMID 32699268].